# RutR regulon

Organism: Ralstonia metallidurans CH34
Source: RegPrecise 3
Regulator type: Transcription factor
Regulation mode: repressor (activator)
Size: 5 genes in 1 operons
Method: comparative genomics reconstruction; positions are relative to the first gene's start codon

Regulated operons:
Operon ribA2-PF07958-upp-rutR-codA
  Site: ACCTGACCAACTGGTCAGGT at -45 (score 6.9)
  ribA2 (Rmet_4572): GTP cyclohydrolase II (EC 3.5.4.25 ) homolog
  PF07958 (Rmet_4571): Conserved hypothetical protein
  upp (Rmet_4570): Uracil phosphoribosyltransferase (EC 2.4.2.9)
  rutR (Rmet_4569): Transcriptional regulator, TetR family
  codA (Rmet_4568): Cytosine deaminase (EC 3.5.4.1)

Biological process: Pyrimidine utilization
Effector: Uracil
Regulator family: TetR
Regulator locus tag: Rmet_4569
Regulog: RutR - Ralstonia
